MNXR163212: UDP-Glucose-Pyrophosphorylase/Phosphoglucomutase fusion protein

Reaction: UTP (MNXM1101474) + D-glucose 6-phosphate (MNXM1364111) + H(+) (MNXM1) = diphosphate (MNXM11) + UDP-alpha-D-glucose (MNXM1364019)
Mass and charge balanced.
Compounds:
- UTP (MNXM1101474; chebi:46398), C9H11N2O15P3, charge -4, SMILES O=C1C=CN([C@@H]2O[C@H](COP(=O)([O-])OP(=O)([O-])OP(=O)([O-])[O-])[C@@H](O)[C@H]2O)C(=O)N1
- D-glucose 6-phosphate (MNXM1364111; chebi:61548), C6H11O9P, charge -2, SMILES O=P([O-])([O-])OC[C@H]1OC(O)[C@H](O)[C@@H](O)[C@@H]1O
- H(+) (MNXM1; mnx:PROTON), H, charge 1, SMILES [H+]
- diphosphate (MNXM11; chebi:33019), HO7P2, charge -3, SMILES [H]OP(=O)([O-])OP(=O)([O-])[O-]
- UDP-alpha-D-glucose (MNXM1364019; chebi:58885), C15H22N2O17P2, charge -2, SMILES O=C1C=CN([C@@H]2O[C@H](COP(=O)([O-])OP(=O)([O-])O[C@H]3O[C@H](CO)[C@@H](O)[C@H](O)[C@H]3O)[C@@H](O)[C@H]2O)C(=O)N1

The same reaction in each source database:
- BiGG UGP_PGM_c (UDP-Glucose-Pyrophosphorylase/Phosphoglucomutase fusion protein): Diphosphate + UDPglucose = D-Glucose 6-phosphate + H+ + UTP C9H11N2O15P3
